Organism: Escherichia coli K-12
Cofactors: Flavin Mononucleotide
EC: 1.3.5.2

Function:
Involved in catalytic activity. (S)-dihydroorotate + a quinone = orotate + a quinol.

Reactions catalysed:
4,5-Dihydroorotic acid + Ubiquinone-1 => Ubiquinol-1 + Orotic acid

Enzyme or complex: dihydroorotate dehydrogenase, type 2 (Dihydroorotate dehydrogenase, pyrD, UniProt P0A7E1)